MNXR120887: 3alpha-hydroxycholanate dehydrogenase (NAD(+))

Reaction: NADH (MNXM10) + H(+) (MNXM1) + 12alpha-hydroxy-3-oxo-5beta-cholan-24-oate (MNXM29311) = deoxycholate (MNXM738432) + NAD(+) (MNXM8)
Mass and charge balanced.
Compounds:
- NADH (MNXM10; chebi:57945), C21H27N7O14P2, charge -2, SMILES NC(=O)C1=CN([C@@H]2O[C@H](COP(=O)([O-])OP(=O)([O-])OC[C@H]3O[C@@H](N4C=NC5=C4N=CN=C5N)[C@H](O)[C@@H]3O)[C@@H](O)[C@H]2O)C=CC1
- H(+) (MNXM1; mnx:PROTON), H, charge 1, SMILES [H+]
- 12alpha-hydroxy-3-oxo-5beta-cholan-24-oate (MNXM29311; chebi:87734), C24H37O4, charge -1, SMILES C[C@H](CCC(=O)[O-])[C@H]1CC[C@H]2[C@@H]3CC[C@@H]4CC(=O)CC[C@]4(C)[C@H]3C[C@H](O)[C@]12C
- deoxycholate (MNXM738432; chebi:23614), C24H39O4, charge -1, SMILES C[C@H](CCC(=O)[O-])[C@H]1CC[C@H]2[C@@H]3CC[C@@H]4C[C@H](O)CC[C@]4(C)[C@H]3C[C@H](O)[C@]12C
- NAD(+) (MNXM8; chebi:57540), C21H26N7O14P2, charge -1, SMILES NC(=O)C1=CC=C[N+]([C@@H]2O[C@H](COP(=O)([O-])OP(=O)([O-])OC[C@H]3O[C@@H](N4C=NC5=C4N=CN=C5N)[C@H](O)[C@@H]3O)[C@@H](O)[C@H]2O)=C1
EC numbers: 1.1.1.52 (3alpha-hydroxycholanate dehydrogenase (NAD(+)))

The same reaction in each source database:
- MetaCyc RXN-17396: deoxycholate + NAD+ <=> 3-dehydrodeoxycholate + NADH + H+
- Rhea 47484: deoxycholate + NAD(+) = 12alpha-hydroxy-3-oxo-5beta-cholan-24-oate + NADH + H(+)
- ModelSEED rxn45097: NAD + Deoxycholate = NADH + H+ + 12alpha-hydroxy-3-oxo-5beta-cholan-24-oate
